linoleic acid hydroperoxide
organism not stated, Comparative Toxicogenomics Database, MeSH C008285

Effects on cell and tissue processes:
- [doxorubicin-iron complex results in increased linoleic acid metabolic process] which results in increased abundance of linoleic acid hydroperoxide (PMID 25920575)
- [iron bleomycin results in increased linoleic acid metabolic process] which results in increased abundance of linoleic acid hydroperoxide (PMID 25920575)
